Pathway figure: Death resistance signaling in cancer cells
Paper: Pathophysiological mechanisms of death resistance in colorectal carcinoma. Ching-Ying Huang, et al. World J Gastroenterol. 2015 Nov 7;21(41):11777-11792. PMC4631976, F1
Candidate Homo sapiens genes, from OCR of the figure and alias matching: TRADD, FADD, RIPK3, MLKL, RIPK1, BID, BAD, BAX

Caption: Death resistance signaling in cancer cells. Programmed cell death (i.e., apoptosis and necroptosis) are either triggered extrinsically by cytotoxic stimuli through death receptors, or initiated intrinsically via mitochondria dysfunction caused by metabolic and hypoxic stress. In the extrinsic apoptotic pathway, tumor necrosis factor (TNF) or Fas binding to the receptors trigger the recruitment of adaptor molecules to form a death-inducing signaling complex which contains TNF receptor-associated death domain (TRADD), Fas-associated death domain (FADD), procaspase 8/FLICE, and receptor-interacting protein kinase 1 (RIPK1) to facilitate the activation of caspase 8. Caspase 8 then cleaves and activates caspase 3 (the final caspase in the apoptotic pathways), and it also truncates Bid and RIPK1. The intrinsic apoptotic pathway is associated with mitochondrial dysfunction. The ratio of Bcl-2 superfamily proteins, including anti-apoptotic Bcl-XL and Bcl-2, and pro-apoptotic Bad, Bid, Bax, Bim and PUMA, determines the formation of the mitochondrial permeability transition pore. The truncated form tBid cleaved by caspase-8 can migrate to the mitochondria to associate with Bax to increase membrane permeability. The drop of mitochondrial transmembrane potential leads to osmotic swelling and release of cytochrome c to complex with Apaf-1 and procaspase 9 which undergo cleavage into the active form of caspase 9. Caspase 9 and/or caspase-8 activates caspase-3, and ultimately leads to nuclear DNA fragmentation. Moreover, FLICE-like proteins (FLIP) and inhibitors to apoptosis proteins (IAPs), including cIAP, survivin and XIAP, provide a brake on the apoptotic cascade. In cancers, signaling pathways such as PI3K/Akt, MEK/ERK, IKK/IκB/NFκB and HIF regulate apoptosis by modulating Bcl-2 members and altering expression of FLIP and IAPs. In the extrinsic necroptotic pathway, stimulus of TNFα in the presence of a caspase inhibitor frees RIPK1 to form a complex with RIPK3 for auto- and trans-phosphorylation, which then recruits and phosphorylates MLKL. The RIPK1/RIPK3/MLKL complex causes mitochondrial dysfunction and executes subcellular features of necroptosis, such as lysosomal membrane degradation, cytosol vacuolation, plasma membrane disintegration, and ultimately cellular explosion. In the intrinsic necroptotic pathway, metabolic and hypoxic stress induces the mitochondrial production of reactive oxygen species (ROS) such as superoxide, which subsequently leads to RIPK1/3 activation and the final steps of necroptosis. However, signaling pathways to regulate necroptosis has not yet been reported.
